ITGB4: pathway-derived functional interactions
Reactome functional interaction network. Organism: Homo sapiens.

- ITGB4 acts on [activation, shared input] PIK3CA, PIK3R1.
- ITGB4 acts on [activation] AKT1, HRAS.
- ITGB4 acts on [catalysis, same complex] FYN.
- ITGB4 is acted on by [activation, same reaction] EGF, EGFR.
- ITGB4 is acted on by [activation] CASP7, PRKCA.
- ITGB4 is acted on by [catalysis, same complex, shared input] PTK2, PTK2B.
- ITGB4 is acted on by [expression control] SRF.
- ITGB4 is functionally linked, without direction, to [same complex, shared input] ACTB, ACTBL2, ACTG1, ACTN1, ACTN2, ACTN4, CAV1, CD151, COL10A1, COL11A1, COL11A2, COL12A1, COL13A1, COL14A1, COL15A1, COL16A1, COL17A1, COL1A1, COL1A2, COL20A1, COL27A1, COL2A1, COL3A1, COL4A1, COL4A2, COL4A3, COL4A4, COL4A5, COL4A6, COL5A1, COL5A2, COL5A3, COL6A1, COL6A2, COL6A3, COL8A1, COL8A2, COL9A1, COL9A2, COL9A3, DST, FLNA, FLNB, FN1, ITGA6, LAMA1, LAMA2, LAMA3, LAMA4, LAMA5, LAMB1, LAMB2, LAMB3, LAMB4, LAMC1, LAMC2, LAMC3, NTN4, PLEC, PMP22, SFN, SHC1, VCL, YWHAB, YWHAE, YWHAG, YWHAH, YWHAQ, YWHAZ.
- ITGB4 is functionally linked, without direction, to [same complex] DMBT1, ITGA1, ITGA10, ITGA11, ITGA2, ITGA2B, ITGA3, ITGA4, ITGA5, ITGA7, ITGA8, ITGA9, ITGAD, ITGAE, ITGAL, ITGAM, ITGAV, ITGAX.
- ITGB4 is functionally linked, without direction, to [same reaction] ERBB2, ERBB3.
- ITGB4 is functionally linked, without direction, to [shared input] GRB2, ITGB1, LIMS1, MET, PARVA, PARVB.